Polypeptide chain elongation in Cryptococcus deneoformans (strain B-3501A) (Cryptococcus neoformans var. neoformans serotype D)

Class: Protein biosynthesis

Member: Elongation factor G, mitochondrial, gene MEF1 (CNBC5730), UniProt P0CN33
  Location: Mitochondrion
  Function: Mitochondrial GTPase that catalyzes the GTP-dependent ribosomal translocation step during translation elongation. During this step, the ribosome changes from the pre-translocational (PRE) to the post-translocational (POST) state as the newly formed A-site-bound peptidyl-tRNA and P-site-bound deacylated tRNA move to the P and E sites, respectively. Catalyzes the coordinated movement of the two tRNA molecules, the mRNA and conformational changes in the ribosome.
  Evidence for the pathway: by sequence model
Member: Elongation factor Ts, mitochondrial, gene TSF1 (CNBC3930), UniProt P0CN39
  Location: Mitochondrion matrix
  Function: Associates with the EF-Tu.GDP complex and induces the exchange of GDP to GTP. It remains bound to the aminoacyl-tRNA.EF-Tu.GTP complex up to the GTP hydrolysis stage on the ribosome. Participates in mitochondrial translation.
  Evidence for the pathway: by similarity
